Reaction: 10beta,14beta-dihydroxytaxa-4(20),11-dien-5alpha-yl acetate (MNXM1369795) + NADP(+) (MNXM5) + H2O (WATER) = 10beta-hydroxytaxa-4(20),11-dien-5alpha-yl acetate (MNXM1618) + H(+) (MNXM1) + O2 (MNXM735438) + NADPH (MNXM738702)
Mass and charge balanced.
Compounds:
- 10beta,14beta-dihydroxytaxa-4(20),11-dien-5alpha-yl acetate (MNXM1369795; chebi:63663), C22H34O4, charge 0, SMILES C=C1[C@@H](OC(C)=O)CC[C@@]2(C)C[C@H](O)C3=C(C)C[C@H](O)[C@@H](C[C@H]12)C3(C)C
- NADP(+) (MNXM5; chebi:58349), C21H25N7O17P3, charge -3, SMILES NC(=O)C1=CC=C[N+]([C@@H]2O[C@H](COP(=O)([O-])OP(=O)([O-])OC[C@H]3O[C@@H](N4C=NC5=C4N=CN=C5N)[C@H](OP(=O)([O-])[O-])[C@@H]3O)[C@@H](O)[C@H]2O)=C1
- H2O (WATER; mnx:WATER), H2O, charge 0, SMILES [H]O[H]
- 10beta-hydroxytaxa-4(20),11-dien-5alpha-yl acetate (MNXM1618; chebi:50436), C22H34O3, charge 0, SMILES C=C1[C@@H](OC(C)=O)CC[C@@]2(C)C[C@H](O)C3=C(C)CC[C@@H](C[C@H]12)C3(C)C
- H(+) (MNXM1; mnx:PROTON), H, charge 1, SMILES [H+]
- O2 (MNXM735438; chebi:15379), O2, charge 0, SMILES O=O
- NADPH (MNXM738702; chebi:57783), C21H26N7O17P3, charge -4, SMILES NC(=O)C1=CN([C@@H]2O[C@H](COP(=O)([O-])OP(=O)([O-])OC[C@H]3O[C@@H](N4C=NC5=C4N=CN=C5N)[C@H](OP(=O)([O-])[O-])[C@@H]3O)[C@@H](O)[C@H]2O)C=CC1

The same reaction in each source database:
- KEGG: Taxa-4(20),11(12)-dien-5alpha-acetoxy-10beta-ol + Oxygen + NADPH + H+ <=> 10beta,14beta-Dihydroxytaxa-4(20),11-dien-5alpha-yl acetate + NADP+ + H2O
- Rhea: 10beta-hydroxytaxa-4(20),11-dien-5alpha-yl acetate + NADPH + O2 + H(+) = 10beta,14beta-dihydroxytaxa-4(20),11-dien-5alpha-yl acetate + NADP(+) + H2O
- ModelSEED: NADPH + O2 + H+ + 5alpha-Acetoxytaxa-4(20),11(12)-dien-10beta-ol = H2O + NADP + 10beta,14beta-dihydroxytaxa-4(20),11-dien-5alpha-yl acetate

Names: 10beta-hydroxytaxa-4(20),11-dien-5alpha-yl-acetate,NADPH:oxygen 14-oxidoreductase; R09867; taxoid 14beta-hydroxylase
EC numbers: 1.14.13.-; 1.14.13.146 (taxoid 14beta-hydroxylase)
Source identifiers: KEGG R09867, Rhea 31971, ModelSEED rxn16708
MetaNetX MNXR150671
